Regulon: PerR regulon
Species: Bacteroides coprophilus DSM 18228
Database: RegPrecise 3
Biological process: Peroxide stress response; Oxidative stress response
Effector: Hydrogen peroxide
Regulator family: FUR
Regulator locus tag: BACCOPRO_01403
Regulog: PerR - Bacteroidaceae
Regulator type: Transcription factor
Regulation mode: repressor
Size: 9 genes in 6 operons
Method: comparative genomics reconstruction; positions are relative to the first gene's start codon

Regulated operons:
Operon BT1211
  Site: TCCTTTGTAATTATTATAAAAAT at -28 (score 5.2)
  BT1211 (BACCOPRO_00522): hypothetical protein
Operon ahpC-ahpF
  Site: TGCATTGTAATAATTACAAATTT at -55 (score 6.1)
  ahpC (BACCOPRO_03297): Alkyl hydroperoxide reductase protein C (EC 1.6.4.-)
  ahpF (BACCOPRO_03296): Alkyl hydroperoxide reductase protein F (EC 1.6.4.-)
Operon tpx
  Site: ATATTTGTAATTATTACATATCT at -56 (score 6.3)
  tpx (BACCOPRO_01040): Thiol peroxidase, Tpx-type (EC 1.11.1.15)
Operon PF05140-ccsA
  Site: ACAATTGTTATCTTTACAATTTT at -79 (score 6)
  PF05140 (BACCOPRO_00708): ResB protein required for cytochrome c biosynthesis
  ccsA (BACCOPRO_00709): Cytochrome c biogenesis protein CcsA
Operon rbr2
  Site: AAAGTTGTAATGATTACAATTTT at -93 (score 6.8)
  rbr2 (BACCOPRO_00127): Rubrerythrin
Operon perR-rbr
  Site: AAAATTGTAATAGTTACAGAATT at -33 (score 6.1)
  perR (BACCOPRO_01403): Peroxide stress regulator PerR, Fur family
  rbr (BACCOPRO_01402): Rubrerythrin
